DCLRE1C (DNA cross-link repair 1C)
Signalling relations curated in SPIKE. Organism: Homo sapiens.

Upstream: DNA-PK activates (+) DCLRE1C by phosphorylation [Lees-Miller 2003, PMID 14726021]
Upstream: ATM activates (+) DCLRE1C by phosphorylation [Zhang 2004, PMID 15456891] [Poinsignon 2004, PMID 15468306]
Downstream: DCLRE1C activates (+) NHEJ secondary complex by phosphorylation, acting on XRCC4 [Drouet 2006, PMID 16857680]
Downstream: DCLRE1C activates (+) Lig_IV - XRCC4 by phosphorylation, acting on XRCC4 [Drouet 2006, PMID 16857680]
Downstream: DCLRE1C inhibits (-) the regulation of TP53 by PRKDC by mrna stability, acting on PRKDC [Zhang 2009, PMID 19398950]
Downstream: DCLRE1C activates (+) Damage processing [Beucher 2009, PMID 19779458]
Interacts with: TP53BP1 [PMID 15574327, 16644291, 16945145]